# L-gamma-Glutamyl-(3R)-L-beta-ethynylserine + H2O <=> L-beta-Ethynylserine + L-Glutamate
KEGG reaction R12412

Equation:
L-gamma-Glutamyl-(3R)-L-beta-ethynylserine + H2O <=> L-beta-Ethynylserine + L-Glutamate

Compounds:
  H2O (C00001, H2O)
  L-Glutamate (C00025, C5H9NO4)
  L-gamma-Glutamyl-(3R)-L-beta-ethynylserine (C22140, C10H14N2O6)
  L-beta-Ethynylserine (C22141, C5H7NO3)

Substrate-product pairs:
  L-gamma-Glutamyl-(3R)-L-beta-ethynylserine / L-beta-Ethynylserine (RC00064)
  L-Glutamate / L-gamma-Glutamyl-(3R)-L-beta-ethynylserine (RC00090)

Pathways:
  Biosynthesis of various other secondary metabolites (map00997)
  Metabolic pathways (map01100)
  Biosynthesis of secondary metabolites (map01110)

Modules:
  Ethynylserine biosynthesis, lysine => ethynylserine (M00906)

Comment:
  enzyme not yet characterized
